Caption: Caspase-6 activation by a cellular stress triggered by staurosporine or the natural dopaminergic toxin 6OHDA increases caspase-6-mediated cleavage of wild-type DJ-1, thereby generating a C-terminal DJ-1 fragment that activates Akt, reduces p53 activity and therefore acts as a protective cellular signal (blue pathway). Mutation of DJ-1 at amino-acid 149 prevents its cleavage by caspase-6. A DJ-1 mutation at position 166 destabilizes DJ-1 and renders the protein prone to rapid degradation. Both mutations trigger a loss of function of DJ-1 and abolish DJ-1 mediated control of p53 (red pathway). Therefore, various mutations of DJ-1 can be likely responsible for Parkinson’s disease pathology via distinct molecular dysfunctions.
Paper: Loss of function of DJ-1 triggered by Parkinson’s disease-associated mutation is due to proteolytic resistance to caspase-6. E. Giaime, et al. Cell Death Differ. ;17(1):158-169. PMC2796338, Figure 8
Pathway figure: Loss of function of DJ-1 triggered by Parkinson’s disease-associated mutation is due to proteolytic resistance to caspase-6
